# Module M92: phosphoenolpyruvate-dependent sugar phosphotransferase system

Organism: Bacillus subtilis subsp. subtilis str. 168
Source: Abasy Atlas
Method: natural decomposition of the regulatory network into locally independent modules

Genes:
- glcT: BglG family transcription antiterminator
- ptsG: PTS system glucose-specific EIICBA component
- ptsH: phosphocarrier protein HPr
- ptsI: phosphoenolpyruvate-protein phosphotransferase

Enriched processes: phosphoenolpyruvate-dependent sugar phosphotransferase system (GO:0009401, q = 2.4e-04)
